Pathway figure: Integrated view of regulatory pathways involved in cell wall biology
Paper: Cell Wall Assembly in Saccharomyces cerevisiae. Guillaume Lesage, et al. Microbiol Mol Biol Rev. 2006 Jun;70(2):317-343. PMC1489534, FIG. 6

Caption: Integrated view of regulatory pathways involved in cell wall biology. Five levels of regulation are represented (cell wall synthetic machinery, brown; surface signaling, blue; cell cycle, red; cell polarity, purple; secretion/endocytosis, black). Interconnections among processes are indicated by arrows, which are numbered from their starting points and colored according to the type of interconnection (regulation of activity, green; expression regulation, gray; spatial regulation, yellow; vesicular transport, blue; undefined regulatory event, pink). Protein transport and glycosylation through the secretory pathway and protein recycling through the endocytic pathway affect the synthesis of glucan, chitin, and mannoprotein (1). The PKC cell integrity pathway is activated by glucan and chitin defects (2). β-1,3-GS and mannoprotein expression is regulated by glucose, nutrients, and oxygen (3). Nutrient availability affects filamentation through Kss1 and cyclin regulation (4). Sporulation regulates GSC2 and CHS3 expression through Ndt80 (5) and affects polarisome function through Kss1 (6). Slt2 acts through Rlm1 on glucan, chitin, and mannoprotein synthesis (7) and on the actin cytoskeleton (8). Pkc1 plays a role in the cell cycle (9). Slt2 acts on the SBF transcription factor (10). Slt2 affects calcineurin signaling through Cch1-Mid1 (11). Pkc1 phosphorylates Chs3 (12). Rho1 is the regulatory subunit of the β-1,3-GS (13). The chitosome is mobilized by the action of Rho1 and Pkc1 on the exocyst and on the secretory pathway, respectively (14). Bni1 is a Rho1 effector (15). The Rho1 effector Skn7 has a role in OCH1 expression (16). GSC2 expression is controlled by the calcineurin-dependent transcription factor Crz1 (17). Pkc1 and Rho1 are recruited at the shmoo tip (18). Pheromone exposure induces CHS1 (19), leads to recruitment of the cell polarity machinery at the shmoo tip (20), and induces a cell cycle arrest (21). The PIR genes are cell cycle regulated (22). Many cell wall genes are expressed in G1 (23). Cdc28 regulates the function of Cdc42 under vegetative growth (24), during mating (25), and during filamentation (26), respectively. The morphogenesis and the cell wall checkpoints affect the cell cycle through the septins and dynactin, respectively (27). Slt2 is regulated by the polarisome (28). Bud neck assembly regulates Chs2 function (29), and cell polarity directs secretion (30). CNR, calcineurin pathway; FIL, filamentous growth program; Fus3, mating pheromone pathway; Glc-Nut, glucose and nutrient sensing; MAT, mating program; PKC, PKC cell integrity pathway; Pkc1-Rho1, signaling through Pkc1 or Rho1 and not through the cell integrity pathway; Spo, sporulation cascade; VG, vegetative growth.
